Organism: Acaryochloris marina (strain MBIC 11017)

Member: Phosphomethylpyrimidine synthase, gene thiC (AM1_3002), UniProt B0CCG9, EC 4.1.99.17
  5-amino-1-(5-phospho-beta-D-ribosyl)imidazole + S-adenosyl-L-methionine = 4-amino-2-methyl-5-(phosphooxymethyl)pyrimidine + CO + 5'-deoxyadenosine + formate + L-methionine + 3 H(+) [RHEA:24840]
  Cofactors: [4Fe-4S] cluster
  Function: Catalyzes the synthesis of the hydroxymethylpyrimidine phosphate (HMP-P) moiety of thiamine from aminoimidazole ribotide (AIR) in a radical S-adenosyl-L-methionine (SAM)-dependent reaction.
  Evidence for the pathway: by sequence model
Member: Thiazole synthase, gene thiG (AM1_3599), UniProt B0C390, EC 2.8.1.10
  [ThiS sulfur-carrier protein]-C-terminal-Gly-aminoethanethioate + 2-iminoacetate + 1-deoxy-D-xylulose 5-phosphate = [ThiS sulfur-carrier protein]-C-terminal Gly-Gly + 2-[(2R,5Z)-2-carboxy-4-methylthiazol-5(2H)-ylidene]ethyl phosphate + 2 H2O + H(+) [RHEA:26297]
  Location: Cytoplasm
  Function: Catalyzes the rearrangement of 1-deoxy-D-xylulose 5-phosphate (DXP) to produce the thiazole phosphate moiety of thiamine. Sulfur is provided by the thiocarboxylate moiety of the carrier protein ThiS. In vitro, sulfur can be provided by H(2)S.
  Evidence for the pathway: by sequence model

Pathway: thiamine diphosphate biosynthesis (cofactor biosynthesis) in Acaryochloris marina (strain MBIC 11017).
